Text mining of the figure suggests these Homo sapiens genes: CDKN2A, RIPK4, CTRL, MAP2K6, PDGFB, IFITM5, BIN2, COIL, TMEM37

Caption: DEGs mapped to the plant hormone signaling transduction pathways in watermelon leaves. (A) Auxin signaling pathway, (B) cytokinin pathway, (C) gibberellin (GA) pathway, (D) abscisic acid pathway, (E) ethylene signaling pathway, (F) brassinosteroid pathway, (G) jasmonic acid pathway, (H) salicylic acid pathway. The red and green boxes show the number of down- or up-regulated DEGs, respectively.
Paper: Transcriptomic Analysis of Short-Term Salt Stress Response in Watermelon Seedlings. Qiushuo Song, et al. Int J Mol Sci. 2020 Sep;21(17):6036. PMC7504276, F8
Pathway figure: DEGs mapped to the plant hormone signaling transduction pathways in watermelon leaves
